peptide/nickel transport system permease protein
KEGG ortholog K02033
Symbol: ABC.PE.P

## Pathways
  Quorum sensing (map02024)

## Functional classification
  KEGG Orthology (KO) > Brite Hierarchies > Protein families: signaling and cellular processes > Transporters
  Transporters > ABC transporters, prokaryotic type > Peptide and nickel transporters > Peptides/nickel transporter

## Genes in model organisms
  Escherichia coli K-12 MG1655: ddpB
  Bacillus subtilis subsp. subtilis 168: appB
  Synechocystis sp. PCC 6803: sll0312, sll1768

## Cross-references
  COG: COG0601
  TC: 3.A.1.5
